HOXC10 (homeobox C10)
Signalling relations curated in SPIKE. Organism: Homo sapiens.

Interacts with: EGFR (Y2H) [PMID 17145710]; CDC27 (IP) [PMID 16189514]